# Rock2 (Rho-associated coiled-coil containing protein kinase 2)

Organism: Mus musculus
Source: PhosphoSitePlus kinase-substrate dataset
Notation: residue and position, then seven residues on each side, with modifiable residues in lower case

Substrates (13):
- Add1 (adducin 1): S724 KKKFRtPsFLKKSKK (in vivo)
- Cnn3 (calponin 3, acidic): S293 QGtGTNGsEIsDsDy (in vitro, human kinase); S296 GTNGsEIsDsDyQAE (in vitro, human kinase); S293 QGtGTNGsEIsDsDy (in vivo); S296 GTNGsEIsDsDyQAE (in vivo)
- Ezr (ezrin): T567 QGRDKYKtLRQIRQG in ERM_C (in vivo and in vitro)
- Irf4 (interferon regulatory factor 4): S447 HRSLRHssIQE____ (in vitro, human kinase); S446 YHRSLRHssIQE___ (in vitro, human kinase); S447 HRSLRHssIQE____ (in vivo); S446 YHRSLRHssIQE___ (in vivo)
- Irs1 (insulin receptor substrate 1): S635 yMPMsPKsVsAPQQI (in vivo and in vitro); S632 NGDyMPMsPKsVsAP (in vivo and in vitro)
- Kif2a (kinesin family member 2A): T482 PFRAsKLtQVLRDsF in Kinesin (in vitro, human kinase)
- Msn (moesin): T558 LGRDKYKtLRQIRQG in ERM_C (in vivo and in vitro)
- Myl12b (myosin, light chain 12B, regulatory): S20 KRPQRAtsNVFAMFD (in vitro)
- Nfatc1 (nuclear factor of activated T cells, cytoplasmic, calcineurin dependent 1): S243 PRHsPSTsPRAsITE (in vivo, human kinase)
- Ppp1r12a (protein phosphatase 1, regulatory subunit 12A): T852 PREKRRstGVSFWtQ (in vitro, human kinase)
- Rdx (radixin): T564 AGRDKYKtLRQIRQG in ERM_C (in vivo and in vitro)
- Snap25 (synaptosomal-associated protein 25): T138 GGFIRRVtNDARENE in SNAP-25 (in vivo, rat kinase); T138 GGFIRRVtNDARENE in SNAP-25 (in vitro, human kinase)
- Tnni3 (troponin I, cardiac 3): T144 RGKFKRPtLRRVRIs in Troponin (in vivo, human kinase); S24 APVRRRssANyRAYA in Troponin-I_N (in vivo, human kinase); S23 PAPVRRRssANyRAY in Troponin-I_N (in vivo, human kinase)
